CPO (Homo sapiens): relations recorded in Comparative Toxicogenomics Database
This database curates links between chemicals and genes. Its gene-to-gene pairs are inferred by rule, often only because both genes are linked to the same chemical, so the cited papers may not show a direct effect.

CPO is affected by 8-Br-cAMP [PMID 22079614]; CGP 52608 [PMID 28238834]; Resveratrol [PMID 23557933]; S-(1,2-dichlorovinyl)-L-cysteine [PMID 35811015]; benzo[a]pyrene [PMID 27901495]; butanal [PMID 26079696]; cadmium atom [PMID 24376830]; lipopolysaccharide [PMID 35811015]; silicon dioxide [PMID 23806026].
CPO is in a complex with RORA.